Caption: A diagram for the non-canonical MEK/ERK signaling pathway regulating autophagy via regulating Beclin 1. Basal MEK/ERK activity maintains the activity of mTORC1 and mTORC2 by protecting them from being disassembled and thus maintains a basal Beclin 1 level incapable of triggering autophagic response. The non-canonical MEK/ERK module is activated by upstream regulator AMPK upon autophagy stimuli. Activation of MEK/ERK up-regulates the Beclin 1 level through disassembling mTORC1 and/or mTORC2 with a significantly sustained and elevated Beclin 1 level causing cytodestructive autophagy and moderately elevated Beclin 1 causing cytoprotective autophagy. Disassembling mTORC1 by MEK/ERK depends on TSC, whereas disassembling mTORC2 does not depend on TSC2. Although ERK is implicated in the regulation of autophagy, MEK can bypass ERK to trigger autophagic response.
Paper: A Non-canonical MEK/ERK Signaling Pathway Regulates Autophagy via Regulating Beclin 1. Jianrong Wang, et al. J Biol Chem. 2009 Aug 7;284(32):21412-21424. PMC2755866, F9
Pathway figure: Diagram for the non-canonical MEK/ERK signaling pathway regulating autophagy via regulating Beclin 1
